EC 4.4.1.4: alliin lyase (BRENDA) (part 1 of 3)
Reaction: an S-alkyl-L-cysteine S-oxide = an alkyl sulfenate + 2-aminoacrylate
Class: Lyases > Carbon-sulfur lyases > Carbon-sulfur lyases (only sub-subclass identified to date)
Synonyms: More, alliinase, lyase, alliin, cysteine sulfoxide lyase, alkylcysteine sulfoxide lyase, S-alkylcysteine sulfoxide lyase, L-cysteine sulfoxide lyase, S-alkyl(en)yl-L-cysteine lyase, Cysteine sulphoxide lyase, alliin-lyase, alliinase I, alliinase II, ALL1, alliin lyase, cys sulfoxide lyase, C-S-lyase, C-S lyase, allinase, P-19486 alliinase, alkylsulphenate lyase, L-(+)-S-alk(en)ylcysteine sulfoxide lyase
MetaCyc pathways: (Z)-butanethial-S-oxide biosynthesis; (Z)-phenylmethanethial S-oxide biosynthesis; alliin metabolism; ethiin metabolism; methiin metabolism; propanethial S-oxide biosynthesis

Kitamura, N.; Shimomura, N.; Iseki, J.; Honma, M.; Chiba, S.; Tahara, S.; Mizutani, J. Cysteine-S-conjugate beta-lyase activity and pyridoxal phosphate binding site of onion alliin lyase (1997), Biosci. Biotechnol. Biochem., 61, 1327-1330.
Organisms: Allium cepa
Substrates and products: 2 S-ethyl-L-Cys sulfoxide + H2O -> ethyl ethanethiosulfinate + 2 pyruvate + 2 NH3; S-(2-chloro-4-nitrophenyl)-L-Cys -> ?; S-(2-chloro-6-nitrophenyl)-L-Cys -> ?; S-allyl-L-cysteine sulfoxide + H2O -> 2-propene-thioic acid + pyruvate + NH4+ + H+; S-phenyl-L-Cys sulfoxide -> ?; S-propyl-L-Cys sulfoxide -> ?
Cofactors: pyridoxal 5'-phosphate (Lys285 is the pyridoxal phosphate binding site); pyridoxal 5'-phosphate (enzyme contains pyridoxal 5'-phosphate)
KM: 0.4 mM for S-(2-chloro-4-nitrophenyl)-L-Cys (alliin lyase II); 0.4 mM for S-(2-chloro-6-nitrophenyl)-L-Cys (alliin lyase II); 0.5 mM for S-(2-chloro-4-nitrophenyl)-L-Cys (alliin lyase I); 0.6 mM for S-propyl-L-Cys sulfoxide (alliin lyase I); 0.7 mM for S-(2-chloro-6-nitrophenyl)-L-Cys (alliin lyase I); 2.1 mM for S-propyl-L-Cys sulfoxide (alliin lyase II); 7.6 mM for S-phenyl-L-Cys sulfoxide (alliin lyase I); 9.9 mM for S-phenyl-L-Cys sulfoxide (alliin lyase II); 10 mM for S-allyl-L-Cys sulfoxide (alliin lyase I); 11 mM for S-allyl-L-Cys sulfoxide (alliin lyase II); 16 mM for S-ethyl-L-Cys sulfoxide (alliin lyase I); 24 mM for S-ethyl-L-Cys sulfoxide (alliin lyase II)
Subunits: x * 51000, SDS-PAGE
Molecular weight: 51000 Da (x * 51000, SDS-PAGE)
pH range: 7
Purification: alliin lyase I and alliin lyase II

Lancaster, J.E.; Collin, H.A. Presence of alliinase in isolated vacuoles and of alkyl cysteine suphoxides in the cytoplasm of bulbs of onion (Allium cepa) (1981), Plant Sci. Lett., 22, 169-176.
Organisms: Allium cepa
Protein: var. Rijnsburger
Substrates and products: S-methyl-L-cysteine sulfoxide -> pyruvate + ?
Localisation: vacuole (alliinase and alkyl cysteine sulfoxides are prevented from acting in the intact protoplast by compartimentation of the alliinase in the vacuoles and alkyl cysteine sulfoxides in the cytoplasm)

Iwami, K.; Yasumoto, K. Aliinase-like enzymes in fruiting bodies of Lentinus edodes: their purification and substrate specificity (1980), Agric. Biol. Chem., 44, 3003-3004.
Organisms: Lentinula edodes
Protein: C-S lyase I and C-S lyase II
Substrates and products: (-)cystathionine -> ? (3% of the activity with desglutamyl-lentinic acid); 2 S-ethyl-L-Cys sulfoxide + H2O -> ethyl ethanethiosulfinate + 2 pyruvate + 2 NH3 (5% of the activity with desglutamyl-lentinic acid); beta-chloro-L-Ala -> ? (95% of the activity with desglutamyl-lentinic acid); desglutamyl-lentinic acid -> ?; L-Cys -> ? (0.4% of the activity with desglutamyl-lentinic acid); L-Cys sulfinic acid -> ? (0.5% of the activity with desglutamyl-lentinic acid); L-cystine -> ? (4% of the activity with desglutamyl-lentinic acid); S-allyl-L-Cys -> ? (4% of the activity with desglutamyl-lentinic acid); S-ethyl-L-Cys -> ? (2% of the activity with desglutamyl-lentinic acid); S-methyl-L-Cys -> ? (0.9% of the activity with desglutamyl-lentinic acid); S-methyl-L-Cys sulfone -> ? (6% of the activity with desglutamyl-lentinic acid); S-methyl-L-Cys sulfoxide -> ? (5% of the activity with desglutamyl-lentinic acid); S-propyl-L-Cys -> ? (3% of the activity with desglutamyl-lentinic acid); S-propyl-L-Cys sulfoxide -> ? (5% of the activity with desglutamyl-lentinic acid)
Inhibitors (-): hydroxylamine (completely reversed by pyridoxal 5'-phosphate)
KM: 0.06 mM for desglutamyl-lentinic acid
Source tissue: fruit body
pH optimum: 8.7

Won, T.; Mazelis, M. The C-S lyases of higher plants. Purification and characterization of homogeneous alliin lyase of leek (Allium porrum) (1989), Physiol. Plant., 77, 87-92.
Organisms: Allium ampeloprasum
Substrates and products: 2 S-ethyl-L-Cys sulfoxide + H2O -> ethyl ethanethiosulfinate + 2 pyruvate + 2 NH3; S-allyl-L-cysteine sulfoxide + H2O -> 2-propene-thioic acid + pyruvate + NH4+ + H+; S-methyl-L-Cys sulfoxide -> ? (40% of the activity with S-ethyl-L-Cys sulfoxide)
Inhibitors (-): Aminooxyacetate; hydroxylamine; NaCN; Trinitrobenzenesulfonic acid (2.5 mM, 50% inhibition)
Ki: 2.5 mM for Trinitrobenzenesulfonic acid
KM: 10 mM for S-allyl-L-Cys sulfoxide; 13 mM for S-ethyl-L-Cys sulfoxide; 55 mM for S-methyl-L-Cys sulfoxide
Post-translational modification: side-chain modification (glycoprotein); side-chain modification (major sugars are mannose, glucose and galactose)
Subunits: x * 48000, SDS-PAGE
Molecular weight: 48000 Da (x * 48000, SDS-PAGE); 386000 Da (2 stable enzyme forms detected: MW 386000 Da and 580000 Da, gel filtration); 580000 Da (2 stable enzyme forms detected: MW 386000 Da and 580000 Da, gel filtration)
pH optimum: 8

Tobkin, H.E.; Mazelis, M. Alliin lyase: preparation and characterization of the homogeneous enzyme from onion bulbs (1979), Arch. Biochem. Biophys., 193, 150-157.
Organisms: Allium cepa
Substrates and products: 2 S-ethyl-L-Cys sulfoxide + H2O -> ethyl ethanethiosulfinate + 2 pyruvate + 2 NH3
Cofactors: pyridoxal 5'-phosphate (contains 3 mol of pyridoxal 5'-phosphate)
Source tissue: bulb
Post-translational modification: side-chain modification (glycoprotein); side-chain modification (the carbohydrate moiety is 5.8% of the total protein MW, 1.5% hexosamine and 0.5% methylpentose)
Subunits: x * 50000, SDS-PAGE
Molecular weight: 50000 Da (x * 50000, SDS-PAGE); 136900 Da (calculation from amino acid composition and carbohydrate content); 150000 Da (sedimentation equilibrium centrifugation)
pH optimum: 7.4-8.5

Durbin, R.D.; Uchytil, T.F. Purification and properties of alliin lyase from the fungus Penicillium corymbiferum (1971), Biochim. Biophys. Acta, 235, 518-520.
Organisms: Penicillium hirsutum
Substrates and products: S-allyl-L-cysteine sulfoxide + H2O -> 2-propene-thioic acid + pyruvate + NH4+ + H+ (i.e. alliin)
KM: 5.8 mM for S-allyl-L-Cys sulfoxide
Specific activity: 1.17 µmol/min/mg
Source tissue: mycelium
pH optimum: 6.5
pH range: 5.5-8 (about 20% of maximal activity at pH 5.5 and pH 8.0)

Jacobsen, J.V.; Yamaguchi, M.; Howard, F.D.; Bernhard, R.A. Product inhibition of the cysteine sulfoxide lyase of Tulbaghia violacea (1968), Arch. Biochem. Biophys., 127, 252-258.
Organisms: Tulbaghia violacea
Substrates and products: 2 S-ethyl-L-Cys sulfoxide + H2O -> ethyl ethanethiosulfinate + 2 pyruvate + 2 NH3
Cofactors: pyridoxal 5'-phosphate (enzyme contains pyridoxal 5'-phosphate)
Inhibitors (-): inactivation is a result of substrate cleavage, but non of the end products are inhibitors of the enzyme. The inhibition is caused by an unstable precursor of pyruvate
KM: 4.2 mM for S-ethyl-L-Cys sulfoxide

Nock, L.P.; Mazelis, M. The C-S lyases of higher plants. Direct comparison of the physical properties of homogeneous alliin lyase of garlic (Allium sativum) and onion (Allium cepa) (1987), Plant Physiol., 85, 1079-1083.
Organisms: Allium cepa, Allium sativum
Cofactors: pyridoxal 5'-phosphate (contains 1.68 mol of pyridoxal 5'-phosphate per mol of enzyme) [Allium sativum]; pyridoxal 5'-phosphate (contains 3.76 mol of pyridoxal 5'-phosphate per mol of enzyme) [Allium cepa]; pyridoxal 5'-phosphate (enzyme contains pyridoxal 5'-phosphate) [Allium cepa, Allium sativum]
Specific activity: 23.2 µmol/min/mg [Allium cepa]; 109 µmol/min/mg [Allium sativum]
Post-translational modification: side-chain modification (glycoprotein) [Allium cepa, Allium sativum]; side-chain modification (contains 5.5% carbohydrate, 40% as pentose) [Allium sativum]
Subunits: dimer (2 * 42000, gel filtration on a column equilibrated with 6 M urea) [Allium sativum]; tetramer (4 * 50000, gel filtration on a column equilibrated with 6 M urea and 0.1% SDS) [Allium cepa]
Molecular weight: 42000 Da (2 * 42000, gel filtration on a column equilibrated with 6 M urea) [Allium sativum]; 50000 Da (4 * 50000, gel filtration on a column equilibrated with 6 M urea and 0.1% SDS) [Allium cepa]; 85000 Da (gel filtration) [Allium sativum]; 200000 Da (gel filtration) [Allium cepa]

Nock, L.P.; Mazelis, M. The C-S lyases of higher plants: preparation and properties of homogeneous alliin lyase from garlic (Allium sativum) (1986), Arch. Biochem. Biophys., 249, 27-33.
Organisms: Allium sativum
Substrates and products: 2 S-ethyl-L-Cys sulfoxide + H2O -> ethyl ethanethiosulfinate + 2 pyruvate + 2 NH3; S-allyl-L-cysteine sulfoxide + H2O -> 2-propene-thioic acid + pyruvate + NH4+ + H+
Cofactors: pyridoxal 5'-phosphate (contains one mol of pyridoxal 5'-phosphate per mol of subunit); pyridoxal 5'-phosphate (enzyme contains pyridoxal 5'-phosphate)
KM: 3.3 mM for S-allyl-L-Cys sulfoxide; 5.7 mM for S-ethyl-L-Cys sulfoxide
Specific activity: 126 µmol/min/mg
Post-translational modification: side-chain modification (glycoprotein); side-chain modification (contains 5.5% carbohydrate, 40% as pentose)
Subunits: dimer (2 * 42000, gel filtration on a column equilibrated with 6 M urea)
Molecular weight: 42000 Da (2 * 42000, gel filtration on a column equilibrated with 6 M urea); 85000 Da (gel filtration)

Peumans, W.J.; Smeets, K.; van Nerum, K.; van Leuven, F.; van Damme, E.J.H. Lectin and alliinase are the predominant proteins in nectar from leek (Allium porrum L.) flowers (1997), Planta, 201, 298-302.
Organisms: Allium ampeloprasum
Source tissue: flower (alliinase and lectin are the predominant proteins in nectar)
Subunits: x * 50000, SDS-PAGE
Molecular weight: 50000 Da (x * 50000, SDS-PAGE)

Iwami, K.; Yasumoto, K.; Mitsuda, H. Enzymatic cleavage of cysteine sulfoxide in Lentinus edodes (1975), Agric. Biol. Chem., 39, 1947-1955.
Organisms: Lentinula edodes
Natural substrates and products: functions in the sequence of the lenthionine formation from lentinic acid
Substrates and products: 2 S-ethyl-L-Cys sulfoxide + H2O -> ethyl ethanethiosulfinate + 2 pyruvate + 2 NH3; djenkolic acid -> ?; L-cystine -> ?; S-butyl-L-Cys sulfoxide -> ?; S-ethyl-L-Cys -> ?; S-propyl-L-Cys sulfoxide -> ?
Cofactors: pyridoxal 5'-phosphate (enzyme contains pyridoxal 5'-phosphate)
KM: 2.5 mM for S-ethyl-L-Cys sulfoxide
Source tissue: fruit body
pH optimum: 8-9
pH range: 7-11 (pH 7.0: about 30% of maximal activity, pH 11.0: about 60% of maximal activity)
Thermal stability: 50 °C (30 min, stable in presence of pyridoxal 5'-phosphate)
Purification: partial

Jansen, H.; Muller, B.; Knobloch, K. Alliin lyase from garlic, Allium sativum: investigations on enzyme/substrate, enzyme/inhibitor interactions and on a new coenzyme (1989), Planta Med., 55, 440-445.
Organisms: Allium sativum
Inhibitors (-): Dicyclohexylcarbodiimide; DL-homocysteine (competitive); hydroxylamine; Iodine; iodoacetate; L-Cys (competitive); L-cysteine ethyl ester (competitive); N-acetyl-L-Cys (competitive); Phenylmercury acetate; rotenone; S-allyl-L-Cys (competitive); S-ethyl-L-Cys (competitive); S-propyl-L-Cys (competitive); S-tert-butyl-L-Cys (competitive)
Source tissue: bulb

Van Damme, E.J.M.; Smeets, K.; Torrekens, S.; van Leuven, F.; Peumans, W.J. Isolation and characterization of alliinase cDNA clones from garlic (Allium sativum L.) and related species (1992), Eur. J. Biochem., 209, 751-757.
Organisms: Allium cepa var. aggregatum, Allium sativum

Rabinkov, A.; Zhu, X.Z.; Grafi, G.; Galili, G.; Mirelman, D. Alliin lyase (Alliinase) from garlic (Allium sativum). Biochemical characterization and cDNA cloning (1994), Appl. Biochem. Biotechnol., 48, 149-171.
Organisms: Allium sativum
Substrates and products: S-allyl-L-cysteine sulfoxide + H2O -> 2-propene-thioic acid + pyruvate + NH4+ + H+
Cofactors: pyridoxal 5'-phosphate (enzyme contains pyridoxal 5'-phosphate)
KM: 1.1 mM for S-allyl-L-Cys sulfoxide
Specific activity: 260 µmol/min/mg
Source tissue: bulb; clove
Post-translational modification: side-chain modification (glycoprotein); side-chain modification (contains 6% carbohydrate)
Subunits: dimer (2 * 51400, SDS-PAGE)
Molecular weight: 51400 Da (2 * 51400, SDS-PAGE); 90000 Da
pH optimum: 6.5
Cloning: expression in Xenopus leavis oocytes

Smeets, K.; van Damme, E.J.M.; van Leuven, F.; Peumans, W.J. Isolation and characterization of lectins and lectin-alliinase complexes from bulbs of garlic (Allium sativum) and ramsons (Allium ursinum) (1997), Glycoconj. J., 14, 331-343.
Organisms: Allium sativum, Allium ursinum
Source tissue: bulb [Allium sativum, Allium ursinum]
Stability: stability of lectin-alliinase complex [Allium sativum, Allium ursinum]
Purification: lectin-alliinase complexes do not occur in vivo but are formed in vitro after homogenization of the tissue [Allium sativum, Allium ursinum]

Manabe, T.; Hasumi, A.; Sugiyama, M.; Yamazaki, M.; Saito, K. Alliinase [S-alk(en)yl-L-cysteine sulfoxide lyase] from Allium tuberosum (Chinese chive): purification, localization, cDNA cloning and heterologous functional expression (1998), Eur. J. Biochem., 257, 21-30.
Organisms: Allium tuberosum
Natural substrates and products: the enzyme is responsible for the degradative conversion of S-alk(en)yl-L-Cys sulfoxide to volatile odorous sulfur-containing metabolites
Substrates and products: 2 S-ethyl-L-Cys sulfoxide + H2O -> ethyl ethanethiosulfinate + 2 pyruvate + 2 NH3
Cofactors: pyridoxal 5'-phosphate
KM: 2.7 mM for S-ethyl-L-Cys sulfoxide
Specific activity: 152.8 µmol/min/mg
Source tissue: shoot (the enzyme predominantly accumulates in the bundle sheath cells)
Variants: K280A (almost no detectable alliinase activity); K280R (almost no detectable alliinase activity)
Subunits: x * 48000, SDS-PAGE; x * 54083, calculation from nucleotide sequence
Molecular weight: 48000 Da (x * 48000, SDS-PAGE); 54083 Da (x * 54083, calculation from nucleotide sequence); 67000 Da (gel filtration)
pH optimum: 6.5-7 (sodium phosphate buffer); 8-8.5 (Tris/HCl buffer)
Cloning: expression in Escherichia coli and Saccharomyces cerevisiae

Jansen, H.; Muller, B.; Knobloch, K. Characterization of an alliin lyase preparation from garlic (Allium sativum) (1989), Planta Med., 55, 434-439.
Organisms: Allium sativum
Substrates and products: 2 S-ethyl-L-Cys sulfoxide + H2O -> ethyl ethanethiosulfinate + 2 pyruvate + 2 NH3; S-allyl-L-cysteine sulfoxide + H2O -> 2-propene-thioic acid + pyruvate + NH4+ + H+; S-propyl-L-Cys sulfoxide -> ?
KM: 1.1 mM for S-propyl-L-Cys sulfoxide; 2.2 mM for S-allyl-L-Cys sulfoxide; 4.9 mM for S-ethyl-L-Cys sulfoxide
Specific activity: 490 µmol/min/mg
Subunits: dimer (2 * 52000-54000, SDS-PAGE)
Molecular weight: 105000-111000 Da (non-denaturing PAGE)
pH optimum: 6.5
Temperature optimum: 30-35 °C
Thermal stability: 50 °C (10 min, 10% v/v glycerol, 0.02 mM pyridoxal 5'-phosphate, more than 80% loss of activity)
Storage: -20°C, 10% v/v glycerol, 0.02 mM pyridoxal 5'-phosphate, stable for more than 50 days; 0-4°C, 10% v/v glycerol, 0.02 mM pyridoxal 5'-phosphate, stable for some hours

Krest, I.; Keusgen, M. Stabilization and pharmaceutical use of alliinase (1999), Pharmazie, 54, 289-293.
Organisms: Allium sativum
Natural substrates and products: S-allyl-L-cysteine sulfoxide + H2O -> 2-propene-thioic acid + pyruvate + NH4+ + H+
Stability: cycled thawing and freezing leads to a loss in activity of about 40% for each cycle; the partially purified enzyme can be stabilized over several months by addition of sodium chloride, sucrose, and pyridoxal 5'-phosphate. The stabilized enzyme can be freeze-dried
Application: pharmacology (allicin contributes to the prevention of stroke and arteriosclerosis. An acid resistant capsule is filled with pellets of alliin and alliinase. In the intestine, alliin and alliinase are dissolved and alicin is liberated)

Weik, R.; Francky, A.; Striedner, G.; Raspor, P.; Bayer, K.; Mattanovich, D. Recombinant expression of alliin lyase from garlic (Allium sativum) in bacteria and yeasts (1998), Planta Med., 64, 387-389.
Organisms: Allium sativum
Substrates and products: 2 S-ethyl-L-Cys sulfoxide + H2O -> ethyl ethanethiosulfinate + 2 pyruvate + 2 NH3
Source tissue: bulb
Cloning: expressed in Escherichia coli, Saccharomyces cerevisiae and Pichia pastoris

Fujita, M.; Endo, M.; Sano, M. Purification and characterization of alliin lyase from welsh onion, Allium fistulosum L. (1990), Agric. Biol. Chem., 54, 1077-1079.
Organisms: Allium fistulosum
Substrates and products: S-ethyl-L-cysteine sulfoxide + H2O -> ethyl 2-propenethiosulfinate
KM: 5.8 mM for S-ethyl-L-cysteine sulfoxide
Specific activity: 97.5 µmol/min/mg
Source tissue: leaf
Post-translational modification: side-chain modification (glycoprotein)
Subunits: tetramer (4 * 52000, SDS-PAGE)
Molecular weight: 52000 Da (4 * 52000, SDS-PAGE); 220000 Da (gel filtration)
pH optimum: 7
pH stability: 6.5 (most stable around)

Rabinkov, A.; Wilchek, M.; Mirelman, D. Alliinase (alliin lyase) from garlic (Alliium sativum) is glycosylated at Asn146 and forms a complex with a garlic mannose-specific lectin (1995), Glycoconj. J., 12, 690-698.
Organisms: Allium sativum
Source tissue: clove
Post-translational modification: side-chain modification (glycoprotein); side-chain modification (the enzyme is glycosylated at Asn146 in the sequence Asn146-Met147-Thr148)

Krest, I.; Keusgen, M. Quality of herbal remedies from Allium sativum: differences between alliinase from garlic powder and fresh garlic (1999), Planta Med., 65, 139-143.
Organisms: Allium sativum
Substrates and products: S-allyl-L-cysteine sulfoxide + H2O -> 2-propene-thioic acid + pyruvate + NH4+ + H+; S-methyl-L-Cys sulfoxide -> ?
KM: 1.6 mM for L-(+)-alliin (enzyme from garlic powder); 2.8 mM for L-(-)-alliin (enzyme from garlic powder)
Specific activity: 129.9 µmol/min/mg (enzyme from garlic powder)
Source tissue: clove (the alliinase gets significantly altered during the drying process of garlic powder)
Subunits: dimer (1 * 53000 + 1 * 54000, enzyme from garlic powder, SDS-PAGE)
Molecular weight: 53000 Da (1 * 53000 + 1 * 54000, enzyme from garlic powder, SDS-PAGE); 54000 Da (1 * 53000 + 1 * 54000, enzyme from garlic powder, SDS-PAGE); 106000-110000 Da (enzyme from garlic powder, non-denaturing PAGE)
pH optimum: 7-8 (enzyme from garlic powder)
pH range: 5-10 (active in the range)
Temperature optimum: 36 °C (enzyme from garlic powder)
pH stability: 6.5 (strong acidic conditions as well as strong basic conditions result in complete loss of activity)

Schwimmer, S. S-Alkyl-L-cysteine sulfoxide lyase [Allium cepa (onion)] (1971), Methods Enzymol., 17B, 475-478.
Organisms: Allium cepa
Natural substrates and products: trans-(+)-S-propenyl-L-Cys sulfoxide -> ?
Substrates and products: S-allyl-L-cysteine sulfoxide + H2O -> 2-propene-thioic acid + pyruvate + NH4+ + H+; S-propyl-L-Cys -> ?
Cofactors: pyridoxal 5'-phosphate (stimulates)
Inhibitors (-): hydrazine; hydroxylamine; S-alkyl derivatives of L-Cys (competitive)
pH optimum: 7.4 (potassium phosphate buffer); 8.1 (Tris-HCl buffer); 8.6 (sodium diphosphate buffer)
pH stability: 4.5 (very unstable below pH 4.5)
Storage: 13°C, lyophilized preparations retains activity for more than 2 years

Shimon, L.J.; Rabinkov, A.; Miron, T.; Mirelman, D.; Wilchek, M.; Frolow, F. Alliin lyase (alliinase) from garlic (Allium sativum): crystallization and preliminary X-ray characterization (2002), Acta Crystallogr. Sect. D, 58, 1335-1337.
Organisms: Allium sativum
Source tissue: bulb
Crystal structure: hanging-drop vapour-diffusion method. Crystals belong to space group P2(1) with unit-cell parameters a 0 70.19, b = 127.006, c = 108.085 A, beta = 93.384

Kuettner, E.B.; Hilgenfeld, R.; Weiss, M.S. Purification, characterization, and crystallization of alliinase from garlic (2002), Arch. Biochem. Biophys., 402, 192-200.
Organisms: Allium sativum
Substrates and products: alliin -> 2-propene-thioic acid + pyruvate + NH4+
KM: 2.9 mM for alliin (pH 6.5)
Post-translational modification: glycoprotein
Crystal structure: hanging drop method, crystals are grown under three conditions yielding four different crystal forms. The best diffraction is observed with crystal form IV, space group P2(1)2(1)2(1), a = 68.4, b = 101.1, c = 155.7 A, grown from an ammonium sulfate solution

Jin, Y.N.; Choi, Y.H.; Yang, C.H. Identification of an essential tryptophan residue in alliinase from garlic (Allium sativum) by chemical modification (2001), Bull. Korean Chem. Soc., 22, 68-76.
Organisms: Allium sativum
Natural substrates and products: the enzyme degrades S-alkyl-L-cysteine sulfoxides, causing the characteristic odor of garlic
Substrates and products: Trp182 is essential for alliinase activity
Inhibitors (-): N-Acetylimidazole (slightly decreases activity); N-bromosuccinimide (rapidly and completely inactivates); Succinic anhydride (slightly decreases activity)

Krest, I.; Glodek, J.; Keusgen, M. Cysteine sulfoxides and alliinase activity of some Allium species (2000), J. Agric. Food Chem., 48, 3753-3760.
Organisms: Allium hymenorrhizum, Allium jesdianum, Allium obliquum, Allium sativum, Allium saxatile, Allium sphaerocephalon, Allium stipitatum, Allium subhirsutum, Allium victorialis
Natural substrates and products: the enzyme catalyzes the conversion of odorless (+)-S-alk(en)yl-L-cysteine sulfoxides into volatile thiosulfinates [Allium sativum, Allium sphaerocephalon, Allium victorialis, Allium hymenorrhizum, Allium saxatile, Allium obliquum, Allium subhirsutum, Allium jesdianum, Allium stipitatum]
Substrates and products: (+)-S-(2-propenyl)-L-cysteine sulfoxide -> 2-propene-thioic acid + pyruvate + ammonia [Allium sativum, Allium sphaerocephalon, Allium victorialis, Allium hymenorrhizum, Allium saxatile, Allium obliquum, Allium subhirsutum, Allium jesdianum, Allium stipitatum]; (+/-)-(1-methyl)-L-cysteine sulfoxide -> methanesulfenic acid + pyruvate + NH3 (about 10% of the activity with (+)-S-(2-propenyl)-L-cysteine sulfoxide) [Allium sphaerocephalon, Allium jesdianum]; (+/-)-(1-methyl)-L-cysteine sulfoxide -> methanesulfenic acid + pyruvate + NH3 (about 15% of the activity with (+)-S-(2-propenyl)-L-cysteine sulfoxide) [Allium sativum, Allium hymenorrhizum, Allium subhirsutum]; (+/-)-(1-methyl)-L-cysteine sulfoxide -> methanesulfenic acid + pyruvate + NH3 (about 30% of the activity with (+)-S-(2-propenyl)-L-cysteine sulfoxide) [Allium obliquum]; (+/-)-(1-methyl)-L-cysteine sulfoxide -> methanesulfenic acid + pyruvate + NH3 (about 35% of the activity with (+)-S-(2-propenyl)-L-cysteine sulfoxide) [Allium saxatile, Allium stipitatum]; (+/-)-(1-methyl)-L-cysteine sulfoxide -> methanesulfenic acid + pyruvate + NH3 (about 45% of the activity with (+)-S-(2-propenyl)-L-cysteine sulfoxide) [Allium victorialis]; (+/-)-(butyl)-L-cysteine sulfoxide -> butane-1-sulfenic acid + pyruvate + NH3 (5% of the activity with (+)-S-(2-propenyl)-L-cysteine sulfoxide) [Allium subhirsutum]; (+/-)-(butyl)-L-cysteine sulfoxide -> butane-1-sulfenic acid + pyruvate + NH3 (6.5% of the activity with (+)-S-(2-propenyl)-L-cysteine sulfoxide) [Allium sativum, Allium sphaerocephalon, Allium victorialis]; (+/-)-(butyl)-L-cysteine sulfoxide -> butane-1-sulfenic acid + pyruvate + NH3 (7% of the activity with (+)-S-(2-propenyl)-L-cysteine sulfoxide) [Allium jesdianum]; (+/-)-(butyl)-L-cysteine sulfoxide -> butane-1-sulfenic acid + pyruvate + NH3 (8% of the activity with (+)-S-(2-propenyl)-L-cysteine sulfoxide) [Allium hymenorrhizum]; (+/-)-(butyl)-L-cysteine sulfoxide -> butane-1-sulfenic acid + pyruvate + NH3 (about 10% of the activity with (+)-S-(2-propenyl)-L-cysteine sulfoxide) [Allium saxatile, Allium obliquum]; (+/-)-(butyl)-L-cysteine sulfoxide -> butane-1-sulfenic acid + pyruvate + NH3 (about 15% of the activity with (+)-S-(2-propenyl)-L-cysteine sulfoxide) [Allium stipitatum]; (+/-)-(propyl)-L-cysteine sulfoxide -> propyl-1-sulfenic acid + pyruvate + NH3 (3.5% of the activity with (+)-S-(2-propenyl)-L-cysteine sulfoxide) [Allium sativum, Allium sphaerocephalon, Allium victorialis]; (+/-)-(propyl)-L-cysteine sulfoxide -> propyl-1-sulfenic acid + pyruvate + NH3 (4% of the activity with (+)-S-(2-propenyl)-L-cysteine sulfoxide) [Allium hymenorrhizum]; (+/-)-(propyl)-L-cysteine sulfoxide -> propyl-1-sulfenic acid + pyruvate + NH3 (7% of the activity with (+)-S-(2-propenyl)-L-cysteine sulfoxide) [Allium subhirsutum]; (+/-)-(propyl)-L-cysteine sulfoxide -> propyl-1-sulfenic acid + pyruvate + NH3 (about 10% of the activity with (+)-S-(2-propenyl)-L-cysteine sulfoxide) [Allium stipitatum]; (+/-)-(propyl)-L-cysteine sulfoxide -> propyl-1-sulfenic acid + pyruvate + NH3 (about 20% of the activity with (+)-S-(2-propenyl)-L-cysteine sulfoxide) [Allium jesdianum]; (+/-)-(propyl)-L-cysteine sulfoxide -> propyl-1-sulfenic acid + pyruvate + NH3 (about 5% of the activity with (+)-S-(2-propenyl)-L-cysteine sulfoxide) [Allium saxatile, Allium obliquum]; (-)-(2-propenyl)-L-cysteine sulfoxide -> 2-propene-thioic acid + pyruvate + ammonia (about 15% of the activity with (+)-S-(2-propenyl)-L-cysteine sulfoxide) [Allium subhirsutum]; (-)-(2-propenyl)-L-cysteine sulfoxide -> 2-propene-thioic acid + pyruvate + ammonia (about 20% of the activity with (+)-S-(2-propenyl)-L-cysteine sulfoxide) [Allium sativum]; (-)-(2-propenyl)-L-cysteine sulfoxide -> 2-propene-thioic acid + pyruvate + ammonia (about 25% of the activity with (+)-S-(2-propenyl)-L-cysteine sulfoxide) [Allium hymenorrhizum, Allium obliquum]; (-)-(2-propenyl)-L-cysteine sulfoxide -> 2-propene-thioic acid + pyruvate + ammonia (about 3.5% of the activity with (+)-S-(2-propenyl)-L-cysteine sulfoxide) [Allium sphaerocephalon]
Substrates and products: (-)-(2-propenyl)-L-cysteine sulfoxide -> 2-propene-thioic acid + pyruvate + ammonia (about 30% of the activity with (+)-S-(2-propenyl)-L-cysteine sulfoxide) [Allium victorialis, Allium saxatile, Allium jesdianum, Allium stipitatum]; no activity with (+/-)-(ethyl)-L-cysteine sulfoxide [Allium jesdianum]; S-ethyl-L-Cys sulfoxide + H2O -> ethylsulfenic acid + pyruvate + NH3 (about 25% of the activity with (+)-S-(2-propenyl)-L-cysteine sulfoxide) [Allium sativum, Allium sphaerocephalon, Allium subhirsutum]; S-ethyl-L-Cys sulfoxide + H2O -> ethylsulfenic acid + pyruvate + NH3 (about 30% of the activity with (+)-S-(2-propenyl)-L-cysteine sulfoxide) [Allium hymenorrhizum]; S-ethyl-L-Cys sulfoxide + H2O -> ethylsulfenic acid + pyruvate + NH3 (about 35% of the activity with (+)-S-(2-propenyl)-L-cysteine sulfoxide) [Allium obliquum]; S-ethyl-L-Cys sulfoxide + H2O -> ethylsulfenic acid + pyruvate + NH3 (about 50% of the activity with (+)-S-(2-propenyl)-L-cysteine sulfoxide) [Allium saxatile, Allium stipitatum]; S-ethyl-L-Cys sulfoxide + H2O -> ethylsulfenic acid + pyruvate + NH3 (about 55% of the activity with (+)-S-(2-propenyl)-L-cysteine sulfoxide) [Allium victorialis]
KM: 0.42 mM for (+)-S-(2-propenyl)-L-cysteine sulfoxide (pH 7.0, 25°C) [Allium victorialis]; 0.47 mM for (+)-S-(2-propenyl)-L-cysteine sulfoxide (pH 7.0, 25°C) [Allium saxatile]; 0.68 mM for (+)-S-(2-propenyl)-L-cysteine sulfoxide (pH 7.0, 25°C) [Allium stipitatum]; 0.77 mM for (+)-S-(2-propenyl)-L-cysteine sulfoxide (pH 7.0, 25°C) [Allium obliquum]; 0.85 mM for (+)-S-(2-propenyl)-L-cysteine sulfoxide (pH 7.0, 25°C) [Allium subhirsutum]; 1.25 mM for (+)-S-(2-propenyl)-L-cysteine sulfoxide (pH 7.0, 25°C) [Allium sativum]; 1.48 mM for (+)-S-(2-propenyl)-L-cysteine sulfoxide (pH 7.0, 25°C) [Allium hymenorrhizum]; 1.59 mM for (+)-S-(2-propenyl)-L-cysteine sulfoxide (pH 7.0, 25°C) [Allium sphaerocephalon]; 1.79 mM for (+)-S-(2-propenyl)-L-cysteine sulfoxide (pH 7.0, 25°C) [Allium jesdianum]
pH optimum: 7 [Allium sativum, Allium sphaerocephalon]; 7.5 [Allium victorialis, Allium hymenorrhizum, Allium saxatile, Allium obliquum, Allium subhirsutum, Allium jesdianum, Allium stipitatum]
pH range: 5.5-8.5 (half-maximal activity at pH 5.5 and at pH 8.5) [Allium sativum, Allium victorialis, Allium saxatile, Allium obliquum, Allium stipitatum]; 5.5-8 (half-maximal activity at pH 5.5 and at pH 8.0) [Allium sphaerocephalon]; 6-8.5 (half-maximal activity at pH 6.0 and at pH 8.5) [Allium hymenorrhizum]; 6.5-8.5 (half-maximal activity at pH 6.5 and at pH 8.5) [Allium subhirsutum, Allium jesdianum]
Temperature optimum: 36 °C [Allium sphaerocephalon, Allium hymenorrhizum]; 38 °C [Allium saxatile, Allium obliquum, Allium stipitatum]; 40 °C [Allium sativum, Allium subhirsutum]; 44 °C [Allium victorialis]; 48 °C [Allium jesdianum]

Lawson, L.D.; Wang, Z.J. Low allicin release from garlic supplements: a major problem due to the sensitivities of alliinase activity (2001), J. Agric. Food Chem., 49, 2592-2599.
Organisms: Allium sativum
Application: medicine (no clinical trial should be conducted with a garlic powder supplement that is not standardized upon dissolution allicin release for an effect of garlic that may be related to allicin, as most are)

Keusgen, M.; Schulz, H.; Glodek, J.; Krest, I.; Kruger, H.; Herchert, N.; Keller, J. Characterization of some Allium hybrids by aroma precursors, aroma profiles, and alliinase activity (2002), J. Agric. Food Chem., 50, 2884-2890.
Organisms: Allium altyncolicum, Allium cepa * Allium altyncolicum, Allium cepa * Allium chevsuricum, Allium cepa * Allium globosum, Allium cepa * Allium oliquum, Allium cepa * Allium saxatile, Allium cepa * Allium senescens
Substrates and products: butiin -> butane-1-sulfenic acid + pyruvate + NH3 (about 10% of the activity with L-(+)-isoalliin) [Allium cepa * Allium altyncolicum]; butiin -> butane-1-sulfenic acid + pyruvate + NH3 (about 15% of the activity with L-(+)-alliin) [Allium cepa * Allium globosum, Allium cepa * Allium saxatile]; butiin -> butane-1-sulfenic acid + pyruvate + NH3 (about 15% of the activity with L-(+)-isoalliin) [Allium cepa * Allium oliquum]; butiin -> butane-1-sulfenic acid + pyruvate + NH3 (about 5% of the activity with L-(+)-isoalliin) [Allium altyncolicum, Allium cepa * Allium chevsuricum, Allium cepa * Allium senescens]; ethiin -> ethanesulfenic acid + pyruvate + NH3 (about 20% of the activity with L-(+)-alliin) [Allium cepa * Allium globosum, Allium cepa * Allium saxatile]; ethiin -> ethanesulfenic acid + pyruvate + NH3 (about 5% of the activity with L-(+)-isoalliin) [Allium altyncolicum, Allium cepa * Allium altyncolicum, Allium cepa * Allium chevsuricum, Allium cepa * Allium oliquum, Allium cepa * Allium senescens]; L-(+)-alliin -> 2-propene-thioic acid + pyruvate + NH4+ (highest activity) [Allium cepa * Allium globosum, Allium cepa * Allium saxatile]; L-(+)-alliin -> 2-propene-thioic acid + pyruvate + NH4+ (about 35% of the activity with L-(+)-isoalliin) [Allium cepa * Allium oliquum]; L-(+)-alliin -> 2-propene-thioic acid + pyruvate + NH4+ (about 60% of the activity with L-(+)-isoalliin) [Allium altyncolicum, Allium cepa * Allium altyncolicum, Allium cepa * Allium chevsuricum, Allium cepa * Allium senescens]; L-(+)-isoalliin -> ? (highest activity) [Allium altyncolicum, Allium cepa * Allium altyncolicum, Allium cepa * Allium chevsuricum, Allium cepa * Allium oliquum, Allium cepa * Allium senescens]; L-(+)-isoalliin -> ? (about 90% of the activity with L-(+)-alliin) [Allium cepa * Allium globosum]; L-(+)-isoalliin -> ? (as active as with L-(+)-alliin) [Allium cepa * Allium saxatile]; L-(-)-alliin -> 2-propene-thioic acid + pyruvate + NH4+ (about 15% of the activity with L-(+)-isoalliin) [Allium cepa * Allium oliquum]; L-(-)-alliin -> 2-propene-thioic acid + pyruvate + NH4+ (about 20% of the activity with L-(+)-isoalliin) [Allium cepa * Allium altyncolicum]; L-(-)-alliin -> 2-propene-thioic acid + pyruvate + NH4+ (about 25% of the activity with L-(+)-isoalliin) [Allium cepa * Allium chevsuricum]; L-(-)-alliin -> 2-propene-thioic acid + pyruvate + NH4+ (about 30% of the activity with L-(+)-isoalliin) [Allium altyncolicum, Allium cepa * Allium senescens]; L-(-)-alliin -> 2-propene-thioic acid + pyruvate + NH4+ (about 40% of the activity with L-(+)-alliin) [Allium cepa * Allium globosum]; L-(-)-alliin -> 2-propene-thioic acid + pyruvate + NH4+ (about 55% of the activity with L-(+)-alliin) [Allium cepa * Allium saxatile]; methiin + H2O -> methanesulfenic acid + pyruvate + NH3 (about 10% of the activity with L-(+)-isoalliin) [Allium cepa * Allium oliquum]; methiin + H2O -> methanesulfenic acid + pyruvate + NH3 (about 30% of the activity with L-(+)-alliin) [Allium cepa * Allium globosum]; methiin + H2O -> methanesulfenic acid + pyruvate + NH3 (about 35% of the activity with L-(+)-alliin) [Allium cepa * Allium saxatile]; methiin + H2O -> methanesulfenic acid + pyruvate + NH3 (about 5% of the activity with L-(+)-isoalliin) [Allium altyncolicum, Allium cepa * Allium altyncolicum, Allium cepa * Allium chevsuricum, Allium cepa * Allium senescens]; propiin -> propane-1-sulfenic acid + pyruvate + NH3 (about 10% of the activity with L-(+)-isoalliin) [Allium cepa * Allium altyncolicum]; propiin -> propane-1-sulfenic acid + pyruvate + NH3 (about 15% of the activity with L-(+)-alliin) [Allium cepa * Allium globosum, Allium cepa * Allium saxatile]; propiin -> propane-1-sulfenic acid + pyruvate + NH3 (about 5% of the activity with L-(+)-isoalliin) [Allium altyncolicum, Allium cepa * Allium chevsuricum, Allium cepa * Allium oliquum, Allium cepa * Allium senescens]
KM: 0.88 mM for L-(+)-alliin [Allium cepa * Allium saxatile]; 1.04 mM for L-(+)-alliin [Allium cepa * Allium globosum]; 1.44 mM for L-(+)-alliin [Allium altyncolicum, Allium cepa * Allium senescens]; 1.92 mM for L-(+)-alliin [Allium cepa * Allium oliquum]; 2.33 mM for L-(+)-alliin [Allium cepa * Allium chevsuricum]; 3.08 mM for L-(+)-alliin [Allium cepa * Allium altyncolicum]
pH optimum: 6.5 [Allium cepa * Allium saxatile]; 7 [Allium altyncolicum, Allium cepa * Allium senescens]; 7.5 [Allium cepa * Allium altyncolicum, Allium cepa * Allium chevsuricum, Allium cepa * Allium globosum, Allium cepa * Allium oliquum]
pH range: 5-8 (about 50% of maximal activity at pH 6.5 and 8.0) [Allium cepa * Allium oliquum]; 5.5-7.5 (about 50% of maximal activity at pH 5.5 and 7.5) [Allium cepa * Allium chevsuricum]; 5.5-7.5 (about 50% of maximal activity at pH 6.5 and 8.0) [Allium cepa * Allium saxatile]; 5.5-8 (about 50% of maximal activity at pH 6.0 and 8.0) [Allium altyncolicum]; 5.5-8 (about 50% of maximal activity at pH 6.5 and 8.0) [Allium cepa * Allium globosum]; 5.5-8 (about 50% of maximal activity at pH 6.5 and pH 8.0) [Allium cepa * Allium senescens]; 6.5-8 (about 50% of maximal activity at pH 6.5 and 8.0) [Allium cepa * Allium altyncolicum]
Temperature optimum: 34 °C [Allium cepa * Allium altyncolicum]; 36 °C [Allium altyncolicum, Allium cepa * Allium saxatile, Allium cepa * Allium senescens]; 38 °C [Allium cepa * Allium oliquum]; 40 °C [Allium cepa * Allium chevsuricum, Allium cepa * Allium globosum]